Curated chemical-gene interactions, Comparative Toxicogenomics Database
Organism: Mus musculus

Interactions in context:
- the compound affects the reaction [Melatonin affects the expression of IFNG protein] (PMID 16373423)
- the compound affects the reaction [Melatonin affects the expression of IL10 protein] (PMID 16373423)
- the compound affects the reaction [Melatonin affects the expression of IL1B protein] (PMID 16373423)
- the compound affects the reaction [Melatonin affects the expression of IL2 protein] (PMID 16373423)
- the compound affects the reaction [Melatonin affects the expression of IL6 protein] (PMID 16373423)
- the compound affects the reaction [Melatonin affects the expression of TNF protein] (PMID 16373423)

Compound: Gonadal Steroid Hormones (MeSH D012739)
